SOHLH1 (spermatogenesis and oogenesis specific basic helix-loop-helix 1)
Homo sapiens, CollecTRI2

Regulator class: DNA-binding transcription factor
Content: signed links from curated resources and from text mining of abstracts (ExTRI2); counts in brackets are statements of an increase or a decrease

Activated targets (9):
- SYCP1 (synaptonemal complex protein 1): ExTRI2 (2 up, 0 down); PMID 30614095
- KIT (KIT proto-oncogene, receptor tyrosine kinase): ExTRI2, SIGNOR (8 up, 1 down); PMID 22328502, 30358927, 33236849, 20506135
- ZP3 (zona pellucida glycoprotein 3): SIGNOR (2 up, 0 down); PMID 16690745
- FIGLA (folliculogenesis specific bHLH transcription factor): ExTRI2; PMID 16690745
- LHX8 (LIM homeobox 8): ExTRI2, TFactS, SIGNOR (3 up, 0 down); PMID 20100814, 16690745, 28504655
- GSK3B (glycogen synthase kinase 3 beta): ExTRI2; PMID 29240260
- NOBOX (NOBOX oogenesis homeobox): ExTRI2 (2 up, 0 down); PMID 16690745, 28504655
- ZP1 (zona pellucida glycoprotein 1): SIGNOR (2 up, 0 down); PMID 16690745
- SYCP3 (synaptonemal complex protein 3): ExTRI2 (2 up, 0 down); PMID 30614095

Repressed targets (1):
- STRA8 (stimulated by retinoic acid 8): ExTRI2 (0 up, 5 down); PMID 25603532
